MIR26A2 (microRNA 26a-2)
Signalling relations curated in SPIKE. Organism: Homo sapiens.

- Member of: mir-26a (family)